# Inward rectifier potassium channel 2 (gene KCNJ2, UniProt P63252, HMDBP02418, locus 17q24.3); also called Cardiac inward rectifier potassium channel, IRK-1, Inward rectifier K(+) channel Kir2.1, Potassium channel, inwardly rectifying subfamily J member 2, hIRK1

Organism: Homo sapiens
Location: Membrane; Multi-pass membrane protein
General function: Involved in inward rectifier potassium channel activity
Specific function: Probably participates in establishing action potential waveform and excitability of neuronal and muscle tissues. Inward rectifier potassium channels are characterized by a greater tendency to allow potassium to flow into the cell rather than out of it. Their voltage dependence is regulated by the concentration of extracellular potassium; as external potassium is raised, the voltage range of the channel opening shifts to more positive voltages. The inward rectification is mainly due to the blockage of outward current by internal magnesium. Can be blocked by extracellular barium or cesium
Domains: IRK (PF01007), IRK_N (PF08466)

## Pathways
Acebutolol Action Pathway (SMP00296); Alprenolol Action Pathway (SMP00297); Amiodarone Action Pathway (SMP00665); Amlodipine Action Pathway (SMP00376); Arbutamine Action Pathway (SMP00664); Atenolol Action Pathway (SMP00298); Betaxolol Action Pathway (SMP00299); Bevantolol Action Pathway (SMP00668); Bisoprolol Action Pathway (SMP00300); Bopindolol Action Pathway (SMP00657); Bupranolol Action Pathway (SMP00670); Carteolol Action Pathway (SMP00658); Carvedilol Action Pathway (SMP00367); Diltiazem Action Pathway (SMP00359); Disopyramide Action Pathway (SMP00325); Dobutamine Action Pathway (SMP00662); Epinephrine Action Pathway (SMP00661); Esmolol Action Pathway (SMP00301); Felodipine Action Pathway (SMP00377); Flecainide Action Pathway (SMP00331); Fosphenytoin (Antiarrhythmic) Action Pathway (SMP00326); Ibutilide Action Pathway (SMP00332); Isoprenaline Action Pathway (SMP00663); Isradipine Action Pathway (SMP00378); Labetalol Action Pathway (SMP00368); Levobunolol Action Pathway (SMP00666); Lidocaine (Antiarrhythmic) Action Pathway (SMP00328); Metipranolol Action Pathway (SMP00667); Metoprolol Action Pathway (SMP00302); Mexiletine Action Pathway (SMP00329); Muscle/Heart Contraction (SMP00588); Nadolol Action Pathway (SMP00303); Nebivolol Action Pathway (SMP00366); Nifedipine Action Pathway (SMP00379); Nimodipine Action Pathway (SMP00380); Nisoldipine Action Pathway (SMP00381); Nitrendipine Action Pathway (SMP00382); Oxprenolol Action Pathway (SMP00304); Penbutolol Action Pathway (SMP00305); Phenytoin (Antiarrhythmic) Action Pathway (SMP00327); Pindolol Action Pathway (SMP00306); Practolol Action Pathway (SMP00669); Procainamide (Antiarrhythmic) Action Pathway (SMP00324); Propranolol Action Pathway (SMP00307); Quinidine Action Pathway (SMP00323); Sotalol Action Pathway (SMP00660); Timolol Action Pathway (SMP00659); Tocainide Action Pathway (SMP00330); Verapamil Action Pathway (SMP00375)

## Associated metabolites
Magnesium; Potassium

## Gene Ontology
Component: membrane; cell part
Function: transmembrane transporter activity; substrate-specific transmembrane transporter activity; ion transmembrane transporter activity; ion channel activity; cation channel activity; potassium channel activity; voltage-gated potassium channel activity; inward rectifier potassium channel activity; transporter activity
Process: establishment of localization; potassium ion transport; monovalent inorganic cation transport; transport; cation transport; ion transport

## References
PMID 18083107, PMID 7696590, PMID 7590287, PMID 9490857, PMID 11240146, PMID 7840300, PMID 11371347, PMID 12148092, PMID 12163457, PMID 15761194